A compound

[Reactions]
* NADH + 2 Ferrileghemoglobin <=> NAD+ + 2 this compound + H+ (R00101, EC 1.6.2.6)
* NADPH + 2 Ferrileghemoglobin <=> NADP+ + 2 this compound + H+ (R00109, EC 1.6.2.6)

This compound is Ferroleghemoglobin.
KEGG compound C02685

[Cross-references]
* PubChem: 5654
* ChEBI: 17373
